n-propyl disulfide
Rattus norvegicus, Comparative Toxicogenomics Database, MeSH C041288

N-propyl disulfide results in increased expression of protein:
- Cyp3a2 (PMID 16000231)
